Intracellular signaling pathways in lymphangiogenesis
The Hepatic Lymphatic Vascular System: Structure, Function, Markers, and Lymphangiogenesis. Masatake Tanaka, et al. Cell Mol Gastroenterol Hepatol. 2016 Nov;2(6):733-749. PMC5240041, F3

Intracellular signaling pathways in lymphangiogenesis. Signaling via VEGF-C/D and VEGFR-3 is the most well-known pathway for lymphangiogenesis. VEGF-C or VEGF-D binds to its receptor VEGFR-3 in the plasma membrane of LyECs, which facilitates signal transduction through various intracellular signaling pathways, leading to lymphangiogenesis. In the liver, activated macrophages in chronic inflammatory conditions, such as chronic hepatitis and liver cirrhosis, secrete VEGF-C and/or VEGF-D. Malignant liver tumors, such as HCC and intrahepatic cholangiocarcinoma, also secrete VEGF-C and/or VEGF-D. Furthermore, these malignant tumors activate tumor-associated macrophages, which also secrete VEGF-C and/or VEGF-D. Secreted VEGF-C and VEGF-D are likely related to lymphangiogenesis in liver diseases through VEGFR-3–mediated pathways.

Candidate Homo sapiens genes, from OCR of the figure and alias matching: VEGFC, RAC1, MTOR
